A biosynthetic gene cluster
Organism: Aspergillus duricaulis  CBS 481.65 (NCBI taxon 75552)
Biosynthetic class: PKS, Type I (ketide length 4)
Locus: N/A, positions 24033-37871. Evidence linking the locus to the compound: Heterologous expression [doi:10.1021/jacs.2c08585]
Annotation: completeness complete, quality questionable, entry retired (Genome sequence unavailable).

Genome not available on NCBI - unable to fill our Genbank accession number or NCBI taxonomy ID. Genome available only on DOE Joint Genome Initiative -- gene cluster is located on scaffold 75 and coordinates relate accordingly.

References: doi:10.1021/jacs.2c08585

This cluster makes CJ-20557, duricamidepside (MIBiG BGC0002848).

Compounds
- CJ-20557: C19H20O7, 360.1209 Da; class Aromatic polyketide; SMILES OC1=C(C(O)=O)C(C)=C(C)C(OC(C2=C(O)C(C)=C(O)C=C2C)=O)=C1C
- duricamidepside: C23H27NO9, 461.1686 Da; class Aromatic polyketide; SMILES OC1=C(C(N[C@@H](C(O)=O)[C@H](O)C)=O)C(C)=C(C)C(OC(C2=C(O)C(C)=C(O)C=C2C)=O)=C1C